Fatty acid activation (endoplasmic reticular) in Homo sapiens
Subsystem of Human-GEM, a genome-scale metabolic model of Homo sapiens. It holds 55 reactions and 8 genes.

1. long-chain-fatty-acid-CoA ligase (lauric acid) (MAR02942), EC 6.2.1.3
   ATP + CoA + lauric acid -> AMP + lauroyl-CoA + PPi  (endoplasmic reticulum)
   Genes: ACSL4 or ACSBG1 or ACSL3 or ACSBG2 or SLC27A2 or ACSL1 or ACSL6 or ACSL5

2. long-chain-fatty-acid-CoA ligase (tridecylic acid) (MAR02943), EC 6.2.1.3
   ATP + CoA + tridecylic acid -> AMP + PPi + tridecanoyl-CoA  (endoplasmic reticulum)
   Genes: ACSL4 or ACSBG1 or ACSL3 or ACSBG2 or SLC27A2 or ACSL1 or ACSL6 or ACSL5

3. long-chain-fatty-acid-CoA ligase (myristic acid) (MAR02944), EC 6.2.1.3
   ATP + CoA + myristic acid -> AMP + myristoyl-CoA + PPi  (endoplasmic reticulum)
   Genes: ACSL4 or ACSBG1 or ACSL3 or ACSBG2 or SLC27A2 or ACSL1 or ACSL6 or ACSL5

4. long-chain-fatty-acid-CoA ligase (physeteric acid) (MAR02945), EC 6.2.1.3
   ATP + CoA + physeteric acid -> 5-tetradecenoyl-CoA + AMP + PPi  (endoplasmic reticulum)
   Genes: ACSL4 or ACSBG1 or ACSL3 or ACSBG2 or SLC27A2 or ACSL1 or ACSL6 or ACSL5

5. long-chain-fatty-acid-CoA ligase ((9E)-tetradecenoic acid) (MAR02946), EC 6.2.1.3
   (9E)-tetradecenoic acid + ATP + CoA -> (9E)-tetradecenoyl-CoA + AMP + PPi  (endoplasmic reticulum)
   Genes: ACSL4 or ACSBG1 or ACSL3 or ACSBG2 or SLC27A2 or ACSL1 or ACSL6 or ACSL5

6. long-chain-fatty-acid-CoA ligase ((7Z)-tetradecenoic acid) (MAR02947), EC 6.2.1.3
   (7Z)-tetradecenoic acid + ATP + CoA -> (7Z)-tetradecenoyl-CoA + AMP + PPi  (endoplasmic reticulum)
   Genes: ACSL4 or ACSBG1 or ACSL3 or ACSBG2 or SLC27A2 or ACSL1 or ACSL6 or ACSL5

7. long-chain-fatty-acid-CoA ligase (pentadecylic acid) (MAR02948), EC 6.2.1.3
   ATP + CoA + pentadecylic acid -> AMP + pentadecanoyl-CoA + PPi  (endoplasmic reticulum)
   Genes: ACSL4 or ACSBG1 or ACSL3 or ACSBG2 or SLC27A2 or ACSL1 or ACSL6 or ACSL5

8. Palmitate:CoA ligase (AMP-forming) (MAR02949), EC 6.2.1.3
   ATP + CoA + palmitate -> AMP + palmitoyl-CoA + PPi  (endoplasmic reticulum)
   Genes: ACSL4 or ACSBG1 or ACSL3 or ACSBG2 or SLC27A2 or ACSL1 or ACSL6 or ACSL5
   Evidence: PMID 8584017, 10548543, 17379924, 17681178

9. long-chain-fatty-acid-CoA ligase (7-palmitoleic acid) (MAR02951), EC 6.2.1.3
   7-palmitoleic acid + ATP + CoA -> 7-hexadecenoyl-CoA + AMP + PPi  (endoplasmic reticulum)
   Genes: ACSL4 or ACSBG1 or ACSL3 or ACSBG2 or SLC27A2 or ACSL1 or ACSL6 or ACSL5

10. long-chain-fatty-acid-CoA ligase (palmitolate) (MAR02952), EC 6.2.1.3
   ATP + CoA + palmitolate -> AMP + palmitoleoyl-CoA + PPi  (endoplasmic reticulum)
   Genes: ACSL4 or ACSBG1 or ACSL3 or ACSBG2 or SLC27A2 or ACSL1 or ACSL6 or ACSL5
   Evidence: PMID 8584017, 9784915, 10479480

11. long-chain-fatty-acid-CoA ligase (margaric acid) (MAR02954), EC 6.2.1.3
   ATP + CoA + margaric acid -> AMP + heptadecanoyl-CoA + PPi  (endoplasmic reticulum)
   Genes: ACSL4 or ACSBG1 or ACSL3 or ACSBG2 or SLC27A2 or ACSL1 or ACSL6 or ACSL5

12. long-chain-fatty-acid-CoA ligase ((10Z)-heptadecenoic acid) (MAR02955), EC 6.2.1.3
   (10Z)-heptadecenoic acid + ATP + CoA -> (10Z)-heptadecenoyl-CoA + AMP + PPi  (endoplasmic reticulum)
   Genes: ACSL4 or ACSBG1 or ACSL3 or ACSBG2 or SLC27A2 or ACSL1 or ACSL6 or ACSL5

13. long-chain-fatty-acid-CoA ligase (9-heptadecylenic acid) (MAR02956), EC 6.2.1.3
   9-heptadecylenic acid + ATP + CoA -> 9-heptadecenoyl-CoA + AMP + PPi  (endoplasmic reticulum)
   Genes: ACSL4 or ACSBG1 or ACSL3 or ACSBG2 or SLC27A2 or ACSL1 or ACSL6 or ACSL5

14. long-chain-fatty-acid-CoA ligase (stearate) (MAR02957), EC 6.2.1.3
   ATP + CoA + stearate -> AMP + PPi + stearoyl-CoA  (endoplasmic reticulum)
   Genes: ACSL4 or ACSBG1 or ACSL3 or ACSBG2 or SLC27A2 or ACSL1 or ACSL6 or ACSL5
   Evidence: PMID 8584017

15. long-chain-fatty-acid-CoA ligase (oleate) (MAR02959), EC 6.2.1.3
   ATP + CoA + oleate -> AMP + oleoyl-CoA + PPi  (endoplasmic reticulum)
   Genes: ACSL4 or ACSBG1 or ACSL3 or ACSBG2 or SLC27A2 or ACSL1 or ACSL6 or ACSL5
   Evidence: PMID 8584017

16. long-chain-fatty-acid-CoA ligase (elaidate) (MAR02961), EC 6.2.1.3
   ATP + CoA + elaidate -> (9E)-octadecenoyl-CoA + AMP + PPi  (endoplasmic reticulum)
   Genes: ACSL4 or ACSBG1 or ACSL3 or ACSBG2 or SLC27A2 or ACSL1 or ACSL6 or ACSL5

17. long-chain-fatty-acid-CoA ligase ((13Z)-octadecenoic acid) (MAR02962), EC 6.2.1.3
   (13Z)-octadecenoic acid + ATP + CoA -> (13Z)-octadecenoyl-CoA + AMP + PPi  (endoplasmic reticulum)
   Genes: ACSL4 or ACSBG1 or ACSL3 or ACSBG2 or SLC27A2 or ACSL1 or ACSL6 or ACSL5

18. long-chain-fatty-acid-CoA ligase (cis-vaccenic acid) (MAR02963), EC 6.2.1.3
   ATP + cis-vaccenic acid + CoA -> AMP + cis-vaccenoyl-CoA + PPi  (endoplasmic reticulum)
   Genes: ACSL4 or ACSBG1 or ACSL3 or ACSBG2 or SLC27A2 or ACSL1 or ACSL6 or ACSL5

19. long-chain-fatty-acid-CoA ligase ((6Z,9Z)-octadecadienoic acid) (MAR02964), EC 6.2.1.3
   (6Z,9Z)-octadecadienoic acid + ATP + CoA -> (6Z,9Z)-octadecadienoyl-CoA + AMP + PPi  (endoplasmic reticulum)
   Genes: ACSL4 or ACSBG1 or ACSL3 or ACSBG2 or SLC27A2 or ACSL1 or ACSL6 or ACSL5

20. long-chain-fatty-acid-CoA ligase (nonadecylic acid) (MAR02965), EC 6.2.1.3
   ATP + CoA + nonadecylic acid -> AMP + nonadecanoyl-CoA + PPi  (endoplasmic reticulum)
   Genes: ACSL4 or ACSBG1 or ACSL3 or ACSBG2 or SLC27A2 or ACSL1 or ACSL6 or ACSL5

21. long-chain-fatty-acid-CoA ligase (eicosanoate) (MAR02966), EC 6.2.1.3
   ATP + CoA + eicosanoate -> AMP + eicosanoyl-CoA + PPi  (endoplasmic reticulum)
   Genes: ACSL4 or ACSBG1 or ACSL3 or ACSBG2 or SLC27A2 or ACSL1 or ACSL6 or ACSL5

22. long-chain-fatty-acid-CoA ligase (cis-gondoic acid) (MAR02967), EC 6.2.1.3
   ATP + cis-gondoic acid + CoA -> (11Z)-eicosenoyl-CoA + AMP + PPi  (endoplasmic reticulum)
   Genes: ACSL4 or ACSBG1 or ACSL3 or ACSBG2 or SLC27A2 or ACSL1 or ACSL6 or ACSL5

23. long-chain-fatty-acid-CoA ligase ((13Z)-eicosenoic acid) (MAR02968), EC 6.2.1.3
   (13Z)-eicosenoic acid + ATP + CoA -> (13Z)-eicosenoyl-CoA + AMP + PPi  (endoplasmic reticulum)
   Genes: ACSL4 or ACSBG1 or ACSL3 or ACSBG2 or SLC27A2 or ACSL1 or ACSL6 or ACSL5

24. long-chain-fatty-acid-CoA ligase (9-eicosenoic acid) (MAR02969), EC 6.2.1.3
   9-eicosenoic acid + ATP + CoA -> 9-eicosenoyl-CoA + AMP + PPi  (endoplasmic reticulum)
   Genes: ACSL4 or ACSBG1 or ACSL3 or ACSBG2 or SLC27A2 or ACSL1 or ACSL6 or ACSL5

25. long-chain-fatty-acid-CoA ligase (8,11-eicosadienoic acid) (MAR02970), EC 6.2.1.3
   8,11-eicosadienoic acid + ATP + CoA -> (8Z,11Z)-eicosadienoyl-CoA + AMP + PPi  (endoplasmic reticulum)
   Genes: ACSL4 or ACSBG1 or ACSL3 or ACSBG2 or SLC27A2 or ACSL1 or ACSL6 or ACSL5

26. long-chain-fatty-acid-CoA ligase (mead acid) (MAR02971), EC 6.2.1.3
   ATP + CoA + mead acid -> (5Z,8Z,11Z)-eicosatrienoyl-CoA + AMP + PPi  (endoplasmic reticulum)
   Genes: ACSL4 or ACSBG1 or ACSL3 or ACSBG2 or SLC27A2 or ACSL1 or ACSL6 or ACSL5

27. long-chain-fatty-acid-CoA ligase (heneicosanoic acid) (MAR02972), EC 6.2.1.3
   ATP + CoA + heneicosanoic acid -> AMP + heneicosanoyl-CoA + PPi  (endoplasmic reticulum)
   Genes: ACSL4 or ACSBG1 or ACSL3 or ACSBG2 or SLC27A2 or ACSL1 or ACSL6 or ACSL5

28. long-chain-fatty-acid-CoA ligase (behenic acid) (MAR02973), EC 6.2.1.3
   ATP + behenic acid + CoA -> AMP + docosanoyl-CoA + PPi  (endoplasmic reticulum)
   Genes: ACSL4 or ACSBG1 or ACSL3 or ACSBG2 or SLC27A2 or ACSL1 or ACSL6 or ACSL5

29. long-chain-fatty-acid-CoA ligase (cis-erucic acid) (MAR02974), EC 6.2.1.3
   ATP + cis-erucic acid + CoA -> (13Z)-docosenoyl-CoA + AMP + PPi  (endoplasmic reticulum)
   Genes: ACSL4 or ACSBG1 or ACSL3 or ACSBG2 or SLC27A2 or ACSL1 or ACSL6 or ACSL5

30. long-chain-fatty-acid-CoA ligase (cis-cetoleic acid) (MAR02975), EC 6.2.1.3
   ATP + cis-cetoleic acid + CoA -> (11Z)-docosenoyl-CoA + AMP + PPi  (endoplasmic reticulum)
   Genes: ACSL4 or ACSBG1 or ACSL3 or ACSBG2 or SLC27A2 or ACSL1 or ACSL6 or ACSL5

31. long-chain-fatty-acid-CoA ligase (tricosanoic acid) (MAR02976), EC 6.2.1.3
   ATP + CoA + tricosanoic acid -> AMP + PPi + tricosanoyl-CoA  (endoplasmic reticulum)
   Genes: ACSL4 or ACSBG1 or ACSL3 or ACSBG2 or SLC27A2 or ACSL1 or ACSL6 or ACSL5

32. long-chain-fatty-acid-CoA ligase (lignocerate) (MAR02977), EC 6.2.1.3
   ATP + CoA + lignocerate -> AMP + PPi + tetracosanoyl-CoA  (endoplasmic reticulum)
   Genes: ACSL4 or ACSBG1 or ACSL3 or ACSBG2 or SLC27A2 or ACSL1 or ACSL6 or ACSL5

33. long-chain-fatty-acid-CoA ligase (nervonic acid) (MAR02978), EC 6.2.1.3
   ATP + CoA + nervonic acid -> (15Z)-tetracosenoyl-CoA + AMP + PPi  (endoplasmic reticulum)
   Genes: ACSL4 or ACSBG1 or ACSL3 or ACSBG2 or SLC27A2 or ACSL1 or ACSL6 or ACSL5

34. long-chain-fatty-acid-CoA ligase (cerotic acid) (MAR02979), EC 6.2.1.3
   ATP + cerotic acid + CoA -> AMP + hexacosanoyl-CoA + PPi  (endoplasmic reticulum)
   Genes: ACSL4 or ACSBG1 or ACSL3 or ACSBG2 or SLC27A2 or ACSL1 or ACSL6 or ACSL5

35. long-chain-fatty-acid-CoA ligase (ximenic acid) (MAR02980), EC 6.2.1.3
   ATP + CoA + ximenic acid -> AMP + hexacosenoyl-CoA + PPi  (endoplasmic reticulum)
   Genes: ACSL4 or ACSBG1 or ACSL3 or ACSBG2 or SLC27A2 or ACSL1 or ACSL6 or ACSL5

36. long-chain-fatty-acid-CoA ligase (linolenate) (MAR02981), EC 6.2.1.3
   ATP + CoA + linolenate -> AMP + linolenoyl-CoA + PPi  (endoplasmic reticulum)
   Genes: ACSL4 or ACSBG1 or ACSL3 or ACSBG2 or SLC27A2 or ACSL1 or ACSL6 or ACSL5

37. long-chain-fatty-acid-CoA ligase (stearidonic acid) (MAR02982), EC 6.2.1.3
   ATP + CoA + stearidonic acid -> (6Z,9Z,12Z,15Z)-octadecatetraenoyl-CoA + AMP + PPi  (endoplasmic reticulum)
   Genes: ACSL4 or ACSBG1 or ACSL3 or ACSBG2 or SLC27A2 or ACSL1 or ACSL6 or ACSL5
   Evidence: PMID 8584017

38. long-chain-fatty-acid-CoA ligase (omega-3-arachidonic acid) (MAR02983), EC 6.2.1.3
   ATP + CoA + omega-3-arachidonic acid -> (8Z,11Z,14Z,17Z)-eicosatetraenoyl-CoA + AMP + PPi  (endoplasmic reticulum)
   Genes: ACSL4 or ACSBG1 or ACSL3 or ACSBG2 or SLC27A2 or ACSL1 or ACSL6 or ACSL5

39. long-chain-fatty-acid-CoA ligase (EPA) (MAR02984), EC 6.2.1.3
   ATP + CoA + EPA -> (5Z,8Z,11Z,14Z,17Z)-eicosapentaenoyl-CoA + AMP + PPi  (endoplasmic reticulum)
   Genes: ACSL4 or ACSBG1 or ACSL3 or ACSBG2 or SLC27A2 or ACSL1 or ACSL6 or ACSL5
   Evidence: PMID 10479480, 9784915

40. long-chain-fatty-acid-CoA ligase (DPA) (MAR02985), EC 6.2.1.3
   ATP + CoA + DPA -> (7Z,10Z,13Z,16Z,19Z)-docosapentaenoyl-CoA + AMP + PPi  (endoplasmic reticulum)
   Genes: ACSL4 or ACSBG1 or ACSL3 or ACSBG2 or SLC27A2 or ACSL1 or ACSL6 or ACSL5

41. long-chain-fatty-acid-CoA ligase ((9Z,12Z,15Z,18Z,21Z)-TPA) (MAR02986), EC 6.2.1.3
   (9Z,12Z,15Z,18Z,21Z)-TPA + ATP + CoA -> (9Z,12Z,15Z,18Z,21Z)-tetracosapentaenoyl-CoA + AMP + PPi  (endoplasmic reticulum)
   Genes: ACSL4 or ACSBG1 or ACSL3 or ACSBG2 or SLC27A2 or ACSL1 or ACSL6 or ACSL5

42. long-chain-fatty-acid-CoA ligase ((6Z,9Z,12Z,15Z,18Z,21Z)-THA) (MAR02987), EC 6.2.1.3
   (6Z,9Z,12Z,15Z,18Z,21Z)-THA + ATP + CoA -> (6Z,9Z,12Z,15Z,18Z,21Z)-tetracosahexaenoyl-CoA + AMP + PPi  (endoplasmic reticulum)
   Genes: ACSL4 or ACSBG1 or ACSL3 or ACSBG2 or SLC27A2 or ACSL1 or ACSL6 or ACSL5
   Evidence: PMID 9784915

43. long-chain-fatty-acid-CoA ligase (DHA) (MAR02988), EC 6.2.1.3
   ATP + CoA + DHA -> (4Z,7Z,10Z,13Z,16Z,19Z)-docosahexaenoyl-CoA + AMP + PPi  (endoplasmic reticulum)
   Genes: ACSL4 or ACSBG1 or ACSL3 or ACSBG2 or SLC27A2 or ACSL1 or ACSL6 or ACSL5

44. long-chain-fatty-acid-CoA ligase ((11Z,14Z,17Z)-eicosatrienoic acid) (MAR02989), EC 6.2.1.3
   (11Z,14Z,17Z)-eicosatrienoic acid + ATP + CoA -> (11Z,14Z,17Z)-eicosatrienoyl-CoA + AMP + PPi  (endoplasmic reticulum)
   Genes: ACSL4 or ACSBG1 or ACSL3 or ACSBG2 or SLC27A2 or ACSL1 or ACSL6 or ACSL5

45. long-chain-fatty-acid-CoA ligase (13,16,19-docosatrienoic acid) (MAR02990), EC 6.2.1.3
   13,16,19-docosatrienoic acid + ATP + CoA -> 13,16,19-docosatrienoyl-CoA + AMP + PPi  (endoplasmic reticulum)
   Genes: ACSL4 or ACSBG1 or ACSL3 or ACSBG2 or SLC27A2 or ACSL1 or ACSL6 or ACSL5

46. long-chain-fatty-acid-CoA ligase (linoleate) (MAR02991), EC 6.2.1.3
   ATP + CoA + linoleate -> AMP + linoleoyl-CoA + PPi  (endoplasmic reticulum)
   Genes: ACSL4 or ACSBG1 or ACSL3 or ACSBG2 or SLC27A2 or ACSL1 or ACSL6 or ACSL5
   Evidence: PMID 8584017

47. long-chain-fatty-acid-CoA ligase (gamma-linolenate) (MAR02992), EC 6.2.1.3
   ATP + CoA + gamma-linolenate -> AMP + gamma-linolenoyl-CoA + PPi  (endoplasmic reticulum)
   Genes: ACSL4 or ACSBG1 or ACSL3 or ACSBG2 or SLC27A2 or ACSL1 or ACSL6 or ACSL5
   Evidence: PMID 8584017

48. long-chain-fatty-acid-CoA ligase (dihomo-gamma-linolenate) (MAR02994), EC 6.2.1.3
   ATP + CoA + dihomo-gamma-linolenate -> AMP + dihomo-gamma-linolenoyl-CoA + PPi  (endoplasmic reticulum)
   Genes: ACSL4 or ACSBG1 or ACSL3 or ACSBG2 or SLC27A2 or ACSL1 or ACSL6 or ACSL5

49. Arachidonate:CoA ligase (AMP-forming) (MAR02996), EC 6.2.1.3, 6.2.1.15
   arachidonate + ATP + CoA -> AMP + arachidonoyl-CoA + PPi  (endoplasmic reticulum)
   Genes: ACSL4 or ACSBG1 or ACSL3 or ACSBG2 or SLC27A2 or ACSL1 or ACSL6 or ACSL5
   Evidence: PMID 8584017, 12525535, 11889465

50. long-chain-fatty-acid-CoA ligase (adrenic acid) (MAR02998), EC 6.2.1.3
   adrenic acid + ATP + CoA -> (7Z,10Z,13Z,16Z)-docosatetraenoyl-CoA + AMP + PPi  (endoplasmic reticulum)
   Genes: ACSL4 or ACSBG1 or ACSL3 or ACSBG2 or SLC27A2 or ACSL1 or ACSL6 or ACSL5

51. long-chain-fatty-acid-CoA ligase ((9Z,12Z,15Z,18Z)-TTA) (MAR02999), EC 6.2.1.3
   (9Z,12Z,15Z,18Z)-TTA + ATP + CoA -> (9Z,12Z,15Z,18Z)-tetracosatetraenoyl-CoA + AMP + PPi  (endoplasmic reticulum)
   Genes: ACSL4 or ACSBG1 or ACSL3 or ACSBG2 or SLC27A2 or ACSL1 or ACSL6 or ACSL5

52. long-chain-fatty-acid-CoA ligase ((6Z,9Z,12Z,15Z,18Z)-TPA) (MAR03000), EC 6.2.1.3
   (6Z,9Z,12Z,15Z,18Z)-TPA + ATP + CoA -> (6Z,9Z,12Z,15Z,18Z)-tetracosapentaenoyl-CoA + AMP + PPi  (endoplasmic reticulum)
   Genes: ACSL4 or ACSBG1 or ACSL3 or ACSBG2 or SLC27A2 or ACSL1 or ACSL6 or ACSL5
   Evidence: PMID 10479480, 9784915

53. long-chain-fatty-acid-CoA ligase ((4Z,7Z,10Z,13Z,16Z)-DPA) (MAR03001), EC 6.2.1.3
   (4Z,7Z,10Z,13Z,16Z)-DPA + ATP + CoA -> (4Z,7Z,10Z,13Z,16Z)-docosapentaenoyl-CoA + AMP + PPi  (endoplasmic reticulum)
   Genes: ACSL4 or ACSBG1 or ACSL3 or ACSBG2 or SLC27A2 or ACSL1 or ACSL6 or ACSL5

54. long-chain-fatty-acid-CoA ligase ((11Z,14Z)-eicosadienoic acid) (MAR03002), EC 6.2.1.3
   (11Z,14Z)-eicosadienoic acid + ATP + CoA -> (11Z,14Z)-eicosadienoyl-CoA + AMP + PPi  (endoplasmic reticulum)
   Genes: ACSL4 or ACSBG1 or ACSL3 or ACSBG2 or SLC27A2 or ACSL1 or ACSL6 or ACSL5

55. long-chain-fatty-acid-CoA ligase ((13Z,16Z)-docosadienoic acid) (MAR03003), EC 6.2.1.3
   (13Z,16Z)-docosadienoic acid + ATP + CoA -> (13Z,16Z)-docosadienoyl-CoA + AMP + PPi  (endoplasmic reticulum)
   Genes: ACSL4 or ACSBG1 or ACSL3 or ACSBG2 or SLC27A2 or ACSL1 or ACSL6 or ACSL5